cell division protein FtsX (ftsX, PA0375)

Organism: Pseudomonas aeruginosa PAO1
Location: Cytoplasmic Membrane
General function: FtsZ-dependent cytokinesis, cell cycle